EC 2.7.4.26: isopentenyl phosphate kinase (BRENDA) (part 1 of 2)
Reaction: ATP + isopentenyl phosphate = ADP + isopentenyl diphosphate
Class: Transferases > Transferring phosphorus-containing groups > Phosphotransferases with a phosphate group as acceptor
Synonyms: HvIpk, HVO_2762, IPK, Ipk2, isopentenyl phosphate kinase, MJ0044, MM_1763, Ta0103
BRENDA pathways: mevalonate metabolism
MetaCyc pathways: mevalonate pathway II (haloarchaea); mevalonate pathway III (Thermoplasma); mevalonate pathway IV (archaea); prenylated FMNH2 biosynthesis

Protein in Thermoplasma acidophilum: Ta0103 (Q9HLX1) [Chen 2010, Mabanglo 2012, Mabanglo 2010, McClory 2017]; Ta0103 (Q9HLX1) (gene ipk) [Liu 2016]; studied in [Lund 2019]
Natural substrates and products in Thermoplasma acidophilum: ATP + isopentenyl phosphate -> ADP + isopentenyl diphosphate [Chen 2010, Mabanglo 2012, Mabanglo 2010, Liu 2016]; ATP + dimethylallyl phosphate -> ADP + dimethylallyl diphosphate [Liu 2016]
Substrates and products in Thermoplasma acidophilum: ATP + but-3-en-1-yl phosphate -> ADP + but-3-en-1-yl diphosphate (low reaction rate) [Chen 2010]; ATP + butyl phosphate -> ADP + butyl diphosphate (low reaction rate) [Chen 2010]; ATP + dimethylallyl phosphate -> ADP + dimethylallyl diphosphate (low reaction rate) [Chen 2010]; ATP + geranyl phosphate -> ADP + geranyl diphosphate (low reaction rate) [Chen 2010]; ATP + isopentenyl phosphate <=> ADP + isopentenyl diphosphate [Chen 2010, Mabanglo 2012]; ATP + isopentenyl thiolophosphate -> ADP + isopentenyl thiolodiphosphate (low reaction rate) [Chen 2010]; ATP + fosfomycin -> ADP + ((2R,3S)-3-methyloxiran-2-yl)phosphonic phosphoric anhydride (i.e. [(2R,3S)-3-methyl-2-oxiranyl]phosphonic acid) [Mabanglo 2012]; ATP + dimethylallyl alcohol -> ADP + dimethylallyl phosphate (molecular docking analysis indicates that dimethylallyl alcohol is a substrate for the archaeal IPK, although with low activity for the wild-type. The mutant enzymes show increased activity with dimethylallyl alcohol as substrate) [Liu 2016]; ATP + (2E)-hex-2-en-1-yl phosphate -> ADP + (2E)-hex-2-en-1-yl diphosphate [Lund 2019]; ATP + (2Z)-hex-2-en-1-yl phosphate -> ADP + (2Z)-hex-2-en-1-yl diphosphate [Lund 2019]; ATP + 2-methylprop-2-en-1-yl phosphate -> ADP + 2-methylprop-2-en-1-yl diphosphate [Lund 2019]; ATP + 3-bromobut-3-en-1-yl phosphate -> ADP + 3-bromobut-3-en-1-yl diphosphate [Lund 2019]; ATP + but-2-yn-1-yl phosphate -> ADP + but-2-yn-1-yl diphosphate [Lund 2019]; ATP + but-3-en-1-yl phosphate -> ADP + but-3-en-1-yl diphosphate [Lund 2019]; ATP + but-3-yn-1-yl phosphate -> ADP + but-3-yn-1-yl diphosphate [Lund 2019]; ATP + dimethylallyl phosphate -> ADP + dimethylallyl diphosphate [Lund 2019]; ATP + hex-5-yn-1-yl phosphate -> ADP + hex-5-yn-1-yl diphosphate [Lund 2019]; ATP + isopentenyl phosphate -> ADP + isopentenyl diphosphate [Lund 2019]; ATP + pent-4-en-1-yl phosphate -> ADP + pent-4-en-1-yl diphosphate [Lund 2019]; ATP + pent-4-en-2-yl phosphate -> ADP + pent-4-en-2-yl diphosphate [Lund 2019]; ATP + pent-4-yn-1-yl phosphate -> ADP + pent-4-yn-1-yl diphosphate [Lund 2019]; no substrates: geranyl monophosphate, neryl monophosphate, and farnesyl monophosphate [Lund 2019]
Cofactors in Thermoplasma acidophilum: ATP [Liu 2016]
Metals and ions in Thermoplasma acidophilum: Mg2+ (required) [Liu 2016]
Inhibitors (-) in Thermoplasma acidophilum: fosfomycin (competitive versus isopentenyl phosphate) [Mabanglo 2012]
KM in Thermoplasma acidophilum: 0.0027 mM for isopentenyl diphosphate (pH 7.5, 37°C) [Chen 2010]; 0.0031 mM for ADP (pH 7.5, 37°C) [Chen 2010]; 0.0044 mM for isopentenyl phosphate (pH 7.5, 37°C) [Chen 2010]; 0.006 mM for ATP (pH 7.5, 37°C) [Chen 2010]; 0.0145 mM for isopentenyl thiolophosphate (pH 7.5, 37°C) [Chen 2010]; 0.103 mM for but-3-en-1-yl phosphate (pH 7.5, 37°C) [Chen 2010]; 0.173 mM for butyl phosphate (pH 7.5, 37°C) [Chen 2010]; 0.174 mM for dimethylallyl phosphate (pH 7.5, 37°C) [Chen 2010]; 4.7 mM for geranyl phosphate (pH 7.5, 37°C) [Chen 2010]; 0.0028 mM for isopentenyl phosphate (pH 7.5, 37°C, mutant K204A) [Mabanglo 2012]; 0.0044 mM for isopentenyl phosphate (pH 7.5, 37°C, wild-type) [Mabanglo 2012]; 0.006 mM for ATP (pH 7.5, 37°C, wild-type) [Mabanglo 2012]; 0.0069 mM for ATP (pH 7.5, 37°C, mutant K204A) [Mabanglo 2012]; 0.11 mM for fosfomycin (pH 7.5, 37°C, mutant K204A) [Mabanglo 2012]; 0.15 mM for fosfomycin (pH 7.5, 37°C, wild-type) [Mabanglo 2012]; 0.028 mM for isopentenyl phosphate (pH 8.0, 30°C) [Lund 2019]; 0.052 mM for 2-methylprop-2-en-1-yl phosphate (pH 8.0, 30°C) [Lund 2019]; 0.14 mM for dimethylallyl phosphate (pH 8.0, 30°C) [Lund 2019]; 0.231 mM for 3-bromobut-3-en-1-yl phosphate (pH 8.0, 30°C) [Lund 2019]; 0.322 mM for (2E)-hex-2-en-1-yl phosphate (pH 8.0, 30°C) [Lund 2019]; 0.445 mM for pent-4-yn-1-yl phosphate (pH 8.0, 30°C) [Lund 2019]; 0.47 mM for but-3-en-1-yl phosphate (pH 8.0, 30°C) [Lund 2019]; 0.543 mM for pent-4-en-1-yl phosphate (pH 8.0, 30°C) [Lund 2019]; 0.67 mM for but-3-yn-1-yl phosphate (pH 8.0, 30°C) [Lund 2019]; 0.718 mM for (2Z)-hex-2-en-1-yl phosphate (pH 8.0, 30°C) [Lund 2019]
kcat in Thermoplasma acidophilum: 0.047 s-1 for geranyl phosphate (pH 7.5, 37°C) [Chen 2010]; 2.75 s-1 for isopentenyl diphosphate (pH 7.5, 37°C, reverse reaction) [Chen 2010]; 2.84 s-1 for isopentenyl thiolophosphate (pH 7.5, 37°C) [Chen 2010]; 8 s-1 for isopentenyl phosphate (pH 7.5, 37°C) [Chen 2010]; 8.07 s-1 for but-3-en-1-yl phosphate (pH 7.5, 37°C) [Chen 2010]; 9.9 s-1 for butyl phosphate (pH 7.5, 37°C) [Chen 2010]; 11.3 s-1 for dimethylallyl phosphate (pH 7.5, 37°C) [Chen 2010]; 0.03 s-1 for fosfomycin (pH 7.5, 37°C, mutant K204A) [Mabanglo 2012]; 0.04 s-1 for fosfomycin (pH 7.5, 37°C, wild-type) [Mabanglo 2012]; 7.7 s-1 for isopentenyl phosphate (pH 7.5, 37°C, mutant K204A) [Mabanglo 2012]; 8 s-1 for isopentenyl phosphate (pH 7.5, 37°C, wild-type) [Mabanglo 2012]; 12 s-1 for 2-methylprop-2-en-1-yl phosphate (pH 8.0, 30°C) [Lund 2019]; 18 s-1 for (2E)-hex-2-en-1-yl phosphate (pH 8.0, 30°C) [Lund 2019]; 32 s-1 for dimethylallyl phosphate (pH 8.0, 30°C) [Lund 2019]; 34 s-1 for but-3-yn-1-yl phosphate (pH 8.0, 30°C) [Lund 2019]; 44 s-1 for isopentenyl phosphate (pH 8.0, 30°C) [Lund 2019]; 44 s-1 for pent-4-yn-1-yl phosphate (pH 8.0, 30°C) [Lund 2019]; 92 s-1 for pent-4-en-1-yl phosphate (pH 8.0, 30°C) [Lund 2019]; 112 s-1 for (2Z)-hex-2-en-1-yl phosphate (pH 8.0, 30°C) [Lund 2019]; 187 s-1 for but-3-en-1-yl phosphate (pH 8.0, 30°C) [Lund 2019]; 226 s-1 for 3-bromobut-3-en-1-yl phosphate (pH 8.0, 30°C) [Lund 2019]
kcat/KM in Thermoplasma acidophilum: 0.01 mM-1 s-1 for geranyl phosphate (pH 7.5, 37°C) [Chen 2010]; 5.7 mM-1 s-1 for butyl phosphate (pH 7.5, 37°C) [Chen 2010]; 6.5 mM-1 s-1 for dimethylallyl phosphate (pH 7.5, 37°C) [Chen 2010]; 7.8 mM-1 s-1 for but-3-en-1-yl phosphate (pH 7.5, 37°C) [Chen 2010]; 200 mM-1 s-1 for isopentenyl thiolophosphate (pH 7.5, 37°C) [Chen 2010]; 1000 mM-1 s-1 for isopentenyl phosphate (pH 7.5, 37°C) [Chen 2010]; 1200 mM-1 s-1 for ADP (pH 7.5, 37°C) [Chen 2010]; 1300 mM-1 s-1 for ATP (pH 7.5, 37°C) [Chen 2010]; 1800 mM-1 s-1 for isopentenyl phosphate (pH 7.5, 37°C) [Chen 2010]; 0.0025 mM-1 s-1 for fosfomycin (pH 7.5, 37°C, mutant K204A) [Mabanglo 2012]; 0.0026 mM-1 s-1 for fosfomycin (pH 7.5, 37°C, wild-type) [Mabanglo 2012]; 1800 mM-1 s-1 for isopentenyl phosphate (pH 7.5, 37°C, wild-type) [Mabanglo 2012]; 2800 mM-1 s-1 for isopentenyl phosphate (pH 7.5, 37°C, mutant K204A) [Mabanglo 2012]; 50 mM-1 s-1 for but-3-yn-1-yl phosphate (pH 8.0, 30°C) [Lund 2019]; 55 mM-1 s-1 for (2E)-hex-2-en-1-yl phosphate (pH 8.0, 30°C) [Lund 2019]; 99 mM-1 s-1 for pent-4-yn-1-yl phosphate (pH 8.0, 30°C) [Lund 2019]; 160 mM-1 s-1 for (2Z)-hex-2-en-1-yl phosphate (pH 8.0, 30°C) [Lund 2019]; 170 mM-1 s-1 for pent-4-en-1-yl phosphate (pH 8.0, 30°C) [Lund 2019]; 230 mM-1 s-1 for dimethylallyl phosphate (pH 8.0, 30°C) [Lund 2019]; 240 mM-1 s-1 for 2-methylprop-2-en-1-yl phosphate (pH 8.0, 30°C) [Lund 2019]; 400 mM-1 s-1 for but-3-en-1-yl phosphate (pH 8.0, 30°C) [Lund 2019]; 980 mM-1 s-1 for 3-bromobut-3-en-1-yl phosphate (pH 8.0, 30°C) [Lund 2019]; 1600 mM-1 s-1 for isopentenyl phosphate (pH 8.0, 30°C) [Lund 2019]
Function in Thermoplasma acidophilum: metabolism (the enzyme is involved in the mevalonate pathway forming the building blocks for isoprenoid biosynthesis, overview) [Liu 2016]
Variants in Thermoplasma acidophilum: K204A (kinetic values similar to wild-type) [Mabanglo 2012]; A53V (site-directed mutagenesis, the mutant shows reduced activity compared to the wild-type enzyme, the mutant shows increased activity compared to the wild-type enzyme) [Liu 2016]; G44A (site-directed mutagenesis, the mutant shows reduced activity compared to the wild-type enzyme) [Liu 2016]; G45A (site-directed mutagenesis, the mutant shows increased activity compared to the wild-type enzyme) [Liu 2016]; G49A (site-directed mutagenesis, the mutant shows reduced activity compared to the wild-type enzyme) [Liu 2016]; I140V (site-directed mutagenesis, the mutant shows highly increased activity compared to the wild-type enzyme) [Liu 2016]; K204A (site-directed mutagenesis, the mutant shows highly increased activity compared to the wild-type enzyme) [Liu 2016]; K204G (site-directed mutagenesis, the mutant shows increased activity compared to the wild-type enzyme) [Liu 2016]; analysis and evaluation of a method of rational design that is able to identify desired mutants by analyzing the coevolution of protein sequence, use for evolving an archaeal isopentenyl phosphate kinase that can convert dimethylallyl alcohol into precursor of isoprenoids, overview. Site-directed mutagenesis of sites idetified as coevolved in the IPK family proteins [Liu 2016]; V130A (site-directed mutagenesis, the mutant shows increased activity compared to the wild-type enzyme) [Liu 2016]; V73I (site-directed mutagenesis, the mutant shows highly increased activity compared to the wild-type enzyme) [Liu 2016]; V73I/K204G (site-directed mutagenesis, the mutant shows highly increased activity compared to the wild-type enzyme) [Liu 2016]; V73I/Y141V (site-directed mutagenesis, the mutant shows highly increased activity compared to the wild-type enzyme) [Liu 2016]; V73I/Y141V/K204G (site-directed mutagenesis, the mutant shows highly increased activity compared to the wild-type enzyme) [Liu 2016]; V73T (site-directed mutagenesis, the mutant shows increased activity compared to the wild-type enzyme) [Liu 2016]; Y141L (site-directed mutagenesis, the mutant shows increased activity compared to the wild-type enzyme) [Liu 2016]; Y141V (site-directed mutagenesis, the mutant shows highly increased activity compared to the wild-type enzyme) [Liu 2016]; Y141V/K204G (site-directed mutagenesis, the mutant shows highly increased activity compared to the wild-type enzyme) [Liu 2016]
Subunits in Thermoplasma acidophilum: homodimer [Chen 2010]
pH optimum in Thermoplasma acidophilum: 7.7 [Chen 2010]; 8 (assay at) [Liu 2016]
pH range in Thermoplasma acidophilum: 6.5-8.4 (less than 50% of maximal activity above and below) [Chen 2010]
Temperature optimum in Thermoplasma acidophilum: 70 °C [Chen 2010]; 37 °C (assay at) [Liu 2016]
Temperature range in Thermoplasma acidophilum: 55-75 °C [Chen 2010]
Thermal stability in Thermoplasma acidophilum: 70 °C (stable up to) [Chen 2010]
Crystal structure in Thermoplasma acidophilum: X-ray structure determination [Mabanglo 2010]; catalytically competent structure in complex with Mg2+ . Substrate binding results in significant conformational change of residues Lys204, Glu207, and Lys211 located on the alphaG helix to form a strong salt bridge network with Asp145, which in turn tethers the invariant Ser142 via H-bond interaction. The conformational change shuts the subtrate entrance channel formed between the alphaG and alphaE helices [McClory 2017]
Cloning in Thermoplasma acidophilum: gene ipk, recombinant expression of His-tagged codon-optimized wild-type and mutant enzymes in Escherichia coli strain BL21(DE3) [Liu 2016]; expression in Escherichia coli [Lund 2019]
Purification in Thermoplasma acidophilum: recombinant His-tagged wild-type and mutant enzymes from Escherichia coli strain BL21(DE3) by nickel affinity chromatography, dialysis, and ultrafiltration [Liu 2016]
Names used in Thermoplasma acidophilum: IPK [Liu 2016]; Ta0103 [Lund 2019, McClory 2017]

Protein in Methanothermobacter thermautotrophicus: MTH_47 (O26153) [Chen 2010, Mabanglo 2010]; MTH_47 (O26153) (gene ipk) [Liu 2016]
Natural substrates and products in Methanothermobacter thermautotrophicus: ATP + isopentenyl phosphate -> ADP + isopentenyl diphosphate [Chen 2010, Mabanglo 2010, Liu 2016]; ATP + dimethylallyl phosphate -> ADP + dimethylallyl diphosphate [Liu 2016]
Substrates and products in Methanothermobacter thermautotrophicus: ATP + but-3-en-1-yl phosphate -> ADP + but-3-en-1-yl diphosphate (low reaction rate) [Chen 2010]; ATP + butyl phosphate -> ADP + butyl diphosphate (low reaction rate) [Chen 2010]; ATP + dimethylallyl phosphate -> ADP + dimethylallyl diphosphate (low reaction rate) [Chen 2010]; ATP + geranyl phosphate -> ADP + geranyl diphosphate (low reaction rate) [Chen 2010]; ATP + isopentenyl phosphate <=> ADP + isopentenyl diphosphate [Chen 2010]; ATP + isopentenyl thiolophosphate -> ADP + isopentenyl thiolodiphosphate (low reaction rate) [Chen 2010]; ATP + dimethylallyl alcohol -> ADP + dimethylallyl phosphate (molecular docking analysis indicates that dimethylallyl alcohol is a substrate for the archaeal IPK, although with low activity for the wild-type. The mutant enzymes show increased activity with dimethylallyl alcohol as substrate) [Liu 2016]
Cofactors in Methanothermobacter thermautotrophicus: ATP [Liu 2016]
Metals and ions in Methanothermobacter thermautotrophicus: Mg2+ (required) [Liu 2016]
KM in Methanothermobacter thermautotrophicus: 0.0076 mM for isopentenyl diphosphate (pH 7.5, 37°C) [Chen 2010]; 0.0127 mM for isopentenyl phosphate (pH 7.5, 37°C) [Chen 2010]; 0.013 mM for ADP (pH 7.5, 37°C) [Chen 2010]; 0.0134 mM for ATP (pH 7.5, 37°C) [Chen 2010]; 0.0237 mM for isopentenyl thiolophosphate (pH 7.5, 37°C) [Chen 2010]; 0.0263 mM for butyl phosphate (pH 7.5, 37°C) [Chen 2010]; 0.0297 mM for but-3-en-1-yl phosphate (pH 7.5, 37°C) [Chen 2010]; 0.0432 mM for dimethylallyl phosphate (pH 7.5, 37°C) [Chen 2010]; 0.74 mM for geranyl phosphate (pH 7.5, 37°C) [Chen 2010]
kcat in Methanothermobacter thermautotrophicus: 0.0142 s-1 for geranyl phosphate (pH 7.5, 37°C) [Chen 2010]; 4.5 s-1 for isopentenyl diphosphate (pH 7.5, 37°C, reverse reaction) [Chen 2010]; 8.22 s-1 for isopentenyl thiolophosphate (pH 7.5, 37°C) [Chen 2010]; 20.5 s-1 for but-3-en-1-yl phosphate (pH 7.5, 37°C) [Chen 2010]; 27.5 s-1 for isopentenyl phosphate (pH 7.5, 37°C) [Chen 2010]; 31.8 s-1 for butyl phosphate (pH 7.5, 37°C) [Chen 2010]; 34 s-1 for dimethylallyl phosphate (pH 7.5, 37°C) [Chen 2010]
kcat/KM in Methanothermobacter thermautotrophicus: 0.19 mM-1 s-1 for geranyl phosphate (pH 7.5, 37°C) [Chen 2010]; 69 mM-1 s-1 for but-3-en-1-yl phosphate (pH 7.5, 37°C) [Chen 2010]; 120 mM-1 s-1 for butyl phosphate (pH 7.5, 37°C) [Chen 2010]; 340 mM-1 s-1 for ADP (pH 7.5, 37°C) [Chen 2010]; 350 mM-1 s-1 for isopentenyl thiolophosphate (pH 7.5, 37°C) [Chen 2010]; 590 mM-1 s-1 for isopentenyl phosphate (pH 7.5, 37°C) [Chen 2010]; 790 mM-1 s-1 for dimethylallyl phosphate (pH 7.5, 37°C) [Chen 2010]; 2200 mM-1 s-1 for ATP (pH 7.5, 37°C) [Chen 2010]; 2200 mM-1 s-1 for isopentenyl phosphate (pH 7.5, 37°C) [Chen 2010]
Function in Methanothermobacter thermautotrophicus: metabolism (the enzyme is involved in the mevalonate pathway forming the building blocks for isoprenoid biosynthesis, overview) [Liu 2016]
Subunits in Methanothermobacter thermautotrophicus: homodimer [Chen 2010]
pH optimum in Methanothermobacter thermautotrophicus: 8.5 (broad optimum) [Chen 2010]; 8 (assay at) [Liu 2016]
pH range in Methanothermobacter thermautotrophicus: 7-9 (less than 50% of maximal activity above and below) [Chen 2010]
Temperature optimum in Methanothermobacter thermautotrophicus: 70 °C [Chen 2010]; 37 °C (assay at) [Liu 2016]
Temperature range in Methanothermobacter thermautotrophicus: 55-75 °C [Chen 2010]
Thermal stability in Methanothermobacter thermautotrophicus: 50 °C (stable up to) [Chen 2010]
Crystal structure in Methanothermobacter thermautotrophicus: X-ray structure determination [Mabanglo 2010]
Cloning in Methanothermobacter thermautotrophicus: gene ipk, recombinant expression of His-tagged codon-optimized wild-type and mutant enzymes in Escherichia coli strain BL21(DE3) [Liu 2016]
Purification in Methanothermobacter thermautotrophicus: recombinant His-tagged wild-type and mutant enzymes from Escherichia coli strain BL21(DE3) by nickel affinity chromatography, dialysis, and ultrafiltration [Liu 2016]
Names used in Methanothermobacter thermautotrophicus: IPK [Liu 2016]

Protein in Methanocaldococcus jannaschii: MJ0044 (Q60352) [Dellas 2010, Grochowski 2006]; MJ0044 (Q60352) (gene ipk) [Liu 2016]
Natural substrates and products in Methanocaldococcus jannaschii: ATP + isopentenyl phosphate -> ADP + isopentenyl diphosphate [Dellas 2010, Liu 2016]; ATP + isopentenyl phosphate -> ADP + isopentenyl diphosphate (involved in the mevalonate pathway) [Grochowski 2006]; ATP + dimethylallyl phosphate -> ADP + dimethylallyl diphosphate [Liu 2016]
Substrates and products in Methanocaldococcus jannaschii: ATP + (2E,6E)-farnesyl phosphate -> ADP + (2E,6E)-farnesyl diphosphate (the mutant F83A/I86A/I156A shows a 27% rate of conversion of (2E,6E)-farnesyl phosphate to (2E,6E)-farnesyl diphosphate. This reaction is not catalyzed by the wild-type enzyme) [Dellas 2010]; ATP + isopentenyl phosphate -> ADP + isopentenyl diphosphate (strictly specific for ATP) [Grochowski 2006]; ATP + dimethylallyl alcohol -> ADP + dimethylallyl phosphate (molecular docking analysis indicates that dimethylallyl alcohol is a substrate for the archaeal IPK, although with low activity for thwild-type. The mutant enzymes show increased activity with dimethylallyl alcohol as substrate) [Liu 2016]
Cofactors in Methanocaldococcus jannaschii: ATP [Liu 2016]
Metals and ions in Methanocaldococcus jannaschii: Mg2+ (required) [Liu 2016]
KM in Methanocaldococcus jannaschii: 0.0043 mM for isopentenyl phosphate (wild-type enzyme, pH 8.0, temperature not specified in the publication) [Dellas 2010]; 0.0345 mM for isopentenyl phosphate (mutant H60Q, pH 8.0, temperature not specified in the publication) [Dellas 2010]; 0.198 mM for ATP (wild-type enzyme, pH 8.0, temperature not specified in the publication) [Dellas 2010]; 0.559 mM for ATP (mutant H60Q, pH 8.0, temperature not specified in the publication) [Dellas 2010]; 0.256 mM for isopentenyl phosphate (pH 7.5, 55°C) [Grochowski 2006]
kcat in Methanocaldococcus jannaschii: 0.04 s-1 for isopentenyl phosphate (mutant H60Q, pH 8.0, temperature not specified in the publication) [Dellas 2010]; 1.46 s-1 for isopentenyl phosphate (wild-type enzyme, pH 8.0, temperature not specified in the publication) [Dellas 2010]; 330 s-1 for isopentenyl phosphate (pH 7.5, 55°C) [Grochowski 2006]
kcat/KM in Methanocaldococcus jannaschii: 1 mM-1 s-1 for isopentenyl phosphate (mutant H60Q, pH 8.0, temperature not specified in the publication) [Dellas 2010]; 340 mM-1 s-1 for isopentenyl phosphate (wild-type enzyme, pH 8.0, temperature not specified in the publication) [Dellas 2010]
Function in Methanocaldococcus jannaschii: metabolism (the enzyme is involved in the mevalonate pathway forming the building blocks for isoprenoid biosynthesis, overview) [Liu 2016]
Variants in Methanocaldococcus jannaschii: F83A/I86A/I156A (the mutant shows a 27% rate of conversion of (2E,6E)-farnesyl phosphate to (2E,6E)-farnesyl diphosphate. The reaction is not catalyzed by the wild-type enzyme) [Dellas 2010]; H60Q (His60 plays a key role in binding and catalysis, the mutant enzyme shows increased values for Km and decreased vaules for kcat and kcat/Km) [Dellas 2010]
pH optimum in Methanocaldococcus jannaschii: 9 [Grochowski 2006]; 8 (assay at) [Liu 2016]
pH range in Methanocaldococcus jannaschii: 7-9 [Grochowski 2006]
Temperature optimum in Methanocaldococcus jannaschii: 37 °C (assay at) [Liu 2016]
Crystal structure in Methanocaldococcus jannaschii: X-ray structure determination [Dellas 2010]
Cloning in Methanocaldococcus jannaschii: expression in Escherichia coli BL21 [Grochowski 2006]; gene ipk, recombinant expression of His-tagged codon-optimized wild-type and mutant enzymes in Escherichia coli strain BL21(DE3) [Liu 2016]
Purification in Methanocaldococcus jannaschii: recombinant His-tagged wild-type and mutant enzymes from Escherichia coli strain BL21(DE3) by nickel affinity chromatography, dialysis, and ultrafiltration [Liu 2016]
Names used in Methanocaldococcus jannaschii: MJ0044 [Grochowski 2006]; IPK [Liu 2016]

Protein in Arabidopsis thaliana: IPK (Q8H1F7) (IPK2; gene IPK2) [Henry 2015]
Natural substrates and products in Arabidopsis thaliana: ATP + dimethylallyl phosphate -> ADP + dimethylallyl diphosphate [Henry 2015]; ATP + geranyl phosphate -> ADP + geranyl diphosphate (low activity) [Henry 2015]; ATP + isopentenyl phosphate -> ADP + isopentenyl diphosphate [Henry 2015]
Cofactors in Arabidopsis thaliana: ATP [Henry 2015]
Metals and ions in Arabidopsis thaliana: Mg2+ (required) [Henry 2015]
KM in Arabidopsis thaliana: 0.032 mM for isopentenyl phosphate (pH and temperature not specified in the publication) [Henry 2015]; 0.033 mM for dimethylallyl phosphate (pH and temperature not specified in the publication) [Henry 2015]; 0.22 mM for geranyl phosphate (pH and temperature not specified in the publication) [Henry 2015]
kcat in Arabidopsis thaliana: 0.0039 s-1 for geranyl phosphate (pH and temperature not specified in the publication) [Henry 2015]; 2.7 s-1 for dimethylallyl phosphate (pH and temperature not specified in the publication) [Henry 2015]; 3.7 s-1 for isopentenyl phosphate (pH and temperature not specified in the publication) [Henry 2015]
kcat/KM in Arabidopsis thaliana: 0.018 mM-1 s-1 for geranyl phosphate (pH and temperature not specified in the publication) [Henry 2015]; 85 mM-1 s-1 for dimethylallyl phosphate (pH and temperature not specified in the publication) [Henry 2015]; 101 mM-1 s-1 for isopentenyl phosphate (pH and temperature not specified in the publication) [Henry 2015]
Function in Arabidopsis thaliana: malfunction (AtIPK knockout or knockdown affects formation of two of the three predominant Arabidopsis sterols. Similar sterol levels in knockout (ipk1) and knockdown (ipk2) mutants indicate that remaining AtIPK expression in ipk2 supports only marginal flux toward IPP/DMAPP formation without increasing downstream terpenoid production relative to the null ipk knockout. The lack of reduction in stigmasterol levels suggests that the reduced pool of sitosterol, the immediate precursor of stigmasterol, is still sufficient to sustain unaltered production of the latter. In addition, emission of beta-caryophyllene, the most abundant sesquiterpene compound in Arabidopsis is reduced by 25-31% in flowers of ipk mutants compared with wild-type) [Henry 2015]; metabolism (the enzyme is involved in the isopentenyl phosphate kinase pathway. The absence of two components of the mevalonate (MVA) pathway from archaeal genomes leads to the discovery of an alternative mevalonate pathway with isopentenyl phosphate kinase (IPK) catalyzing the final step, the formation of isopentenyl diphosphate. Despite the fact that plants contain the complete classical mevalonate pathway, IPK homologues are identified in every sequenced green plant genome. Position and potential role of IPK in the plant terpenoid metabolic network, overview) [Henry 2015]; physiological function (IPK may be functionally connected to the mevalonate (MVA) pathway and biosynthesis of downstream terpenoids, including sesquiterpenes, triterpenes, and sterols. Enzyme IPK catalyzes the final step in the formation of isopentanyl diphosphate. Plants IPK plays a role in modulating the formation and pool sizes of farnesyl diphosphate-derived terpenoids. IPK also contributes to formation of geranyl diphosphate-derived terpenoids in plastids) [Henry 2015]
Localisation in Arabidopsis thaliana: cytosol [Henry 2015]; not in chloroplasts [Henry 2015]
Source tissue in Arabidopsis thaliana: leaf [Henry 2015]
Variants in Arabidopsis thaliana: generation of two Arabidopsis T-DNA insertion lines (ipk1, ipk2) by reverse genetics. Quantitative RT-PCR (qRT-PCR) expression analysis with two sets of gene-specific primers, one located upstream of T-DNA insertions and the other downstream near the 3' end of the gene. No AtIPK transcripts are detected in ipk1, whereas transcript levels are reduced by 83% in ipk2, with remaining expression likely a result of residual splicing despite the intron-localized T-DNA insertion. Both ipk1 and ipk2 seedlings show a significant decrease in campesterol and sitosterol content (50% and 37% of wild-type, respectively), while the stigmasterol levels are unchanged [Henry 2015]
Cloning in Arabidopsis thaliana: gene ipk2, analysis of genes coexpressing with AtIPK, At1g26640, overview. Overexpression of gene ipk1 in transgenic tobacco plants [Henry 2015]
Names used in Arabidopsis thaliana: Ipk2 [Henry 2015]; isopentenyl phosphate kinase [Henry 2015]

Protein in Haloferax volcanii: HVO_2762 (D4GWT7) [Vannice 2014]
Natural substrates and products in Haloferax volcanii: ATP + isopentenyl phosphate -> ADP + isopentenyl diphosphate (the enzyme is involved in the mevalonate pathway in archaea) [Vannice 2014]
Substrates and products in Haloferax volcanii: ATP + isopentenyl phosphate -> ADP + isopentenyl diphosphate [Vannice 2014]
KM in Haloferax volcanii: 0.077 mM for isopentenyl phosphate (pH 7.5, 30°C) [Vannice 2014]; 0.29 mM for ATP (pH 7.5, 30°C) [Vannice 2014]
kcat in Haloferax volcanii: 16.3 s-1 for ATP (pH 7.5, 30°C) [Vannice 2014]; 16.3 s-1 for isopentenyl phosphate (pH 7.5, 30°C) [Vannice 2014]
Subunits in Haloferax volcanii: x * 26417, His-tagged enzyme, matrix-assisted laser desorption ionization-time of flight mass spectrometry [Vannice 2014]
Molecular weight in Haloferax volcanii: 26417 Da (x * 26417, His-tagged enzyme, matrix-assisted laser desorption ionization-time of flight mass spectrometry) [Vannice 2014]
pH optimum in Haloferax volcanii: 7.5 (assay at) [Vannice 2014]
pI in Haloferax volcanii: 5.06 (calculated from sequence) [Vannice 2014]
Cloning in Haloferax volcanii: expression of an N-terminally His-tagged enzyme form in Haloferax volcanii H1209 [Vannice 2014]
Names used in Haloferax volcanii: HvIpk [Vannice 2014]; HVO_2762 [Vannice 2014]

Protein in Methanocaldococcus jannaschii DSM 2661: MJ0044 (Q60352) [Dellas 2010, Grochowski 2006]; MJ0044 (Q60352) (gene ipk) [Liu 2016]
Natural substrates and products in Methanocaldococcus jannaschii DSM 2661: ATP + isopentenyl phosphate -> ADP + isopentenyl diphosphate [Dellas 2010, Liu 2016]; ATP + isopentenyl phosphate -> ADP + isopentenyl diphosphate (involved in the mevalonate pathway) [Grochowski 2006]; ATP + dimethylallyl phosphate -> ADP + dimethylallyl diphosphate [Liu 2016]
Substrates and products in Methanocaldococcus jannaschii DSM 2661: ATP + (2E,6E)-farnesyl phosphate -> ADP + (2E,6E)-farnesyl diphosphate (the mutant F83A/I86A/I156A shows a 27% rate of conversion of (2E,6E)-farnesyl phosphate to (2E,6E)-farnesyl diphosphate. This reaction is not catalyzed by the wild-type enzyme) [Dellas 2010]; ATP + isopentenyl phosphate -> ADP + isopentenyl diphosphate (strictly specific for ATP) [Grochowski 2006]; ATP + dimethylallyl alcohol -> ADP + dimethylallyl phosphate (molecular docking analysis indicates that dimethylallyl alcohol is a substrate for the archaeal IPK, although with low activity for thwild-type. The mutant enzymes show increased activity with dimethylallyl alcohol as substrate) [Liu 2016]

Protein in Mentha x piperita: ISPE (P56848) [Lange 1999]
Natural substrates and products in Mentha x piperita: ATP + isopentenyl phosphate -> ADP + isopentenyl diphosphate (involved in the deoxyxylulose pathway in plants) [Lange 1999]
Substrates and products in Mentha x piperita: ATP + dimethyl allylalcohol -> ADP + dimethylallyl phosphate (very low activity) [Lange 1999]; ATP + isopentenyl phosphate -> ADP + isopentenyl diphosphate (strictly specific for ATP, no activity with deoxyxylulose 5-phosphate, deoxyxylulose, 2-C-methylerythritol 4-phosphate) [Lange 1999]
Source tissue in Mentha x piperita: leaf [Lange 1999]; secretory trichome (oil gland) [Lange 1999]
Cloning in Mentha x piperita: expression in Escherichia coli BL21 [Lange 1999]

Protein in Methanothermobacter thermautotrophicus Delta H: MTH_47 (O26153) [Chen 2010, Mabanglo 2010]
Natural substrates and products in Methanothermobacter thermautotrophicus Delta H: ATP + isopentenyl phosphate -> ADP + isopentenyl diphosphate [Chen 2010, Mabanglo 2010]
Substrates and products in Methanothermobacter thermautotrophicus Delta H: ATP + but-3-en-1-yl phosphate -> ADP + but-3-en-1-yl diphosphate (low reaction rate) [Chen 2010]; ATP + butyl phosphate -> ADP + butyl diphosphate (low reaction rate) [Chen 2010]; ATP + dimethylallyl phosphate -> ADP + dimethylallyl diphosphate (low reaction rate) [Chen 2010]; ATP + isopentenyl phosphate <=> ADP + isopentenyl diphosphate [Chen 2010]

References:
[Chen 2010] Chen, M.; Poulter, C.D. Characterization of thermophilic archaeal isopentenyl phosphate kinases. (2010), Biochemistry, 49, 207-217.
[Mabanglo 2012] Mabanglo, M.F.; Serohijos, A.W.; Poulter, C.D. The Streptomyces-produced antibiotic fosfomycin is a promiscuous substrate for archaeal isopentenyl phosphate kinase (2012), Biochemistry, 52, 917-925.
[Mabanglo 2010] Mabanglo, M.F.; Schubert, H.L.; Chen, M.; Hill, C.P.; Poulter, C.D. X-ray structures of isopentenyl phosphate kinase (2010), Chem. Biol., 5, 517-527.
[Dellas 2010] Dellas, N.; Noel, J.P. Mutation of archaeal isopentenyl phosphate kinase highlights mechanism and guides phosphorylation of additional isoprenoid monophosphates (2010), Chem. Biol., 5, 589-601.
[Grochowski 2006] Grochowski, L.L.; Xu, H.; White, R.H. Methanocaldococcus jannaschii uses a modified mevalonate pathway for biosynthesis of isopentenyl diphosphate (2006), J. Bacteriol., 188, 3192-3198.
[Lange 1999] Lange, B.M., Croteau R. Isopentenyl diphosphate biosynthesis via a mevalonate-independent pathway: isopentenyl monophosphate kinase catalyzes the terminal enzymatic step (1999), Proc. Natl. Acad. Sci. USA, 96, 13714-13719.
[Vannice 2014] Vannice, J.C.; Skaff, D.A.; Keightley, A.; Addo, J.K.; Wyckoff, G.J.; Miziorko, H.M. Identification in Haloferax volcanii of phosphomevalonate decarboxylase and isopentenyl phosphate kinase as catalysts of the terminal enzyme reactions in an archaeal alternate mevalonate pathway (2014), J. Bacteriol., 196, 1055-1063.
[Henry 2015] Henry, L.K.; Gutensohn, M.; Thomas, S.T.; Noel, J.P.; Dudareva, N. Orthologs of the archaeal isopentenyl phosphate kinase regulate terpenoid production in plants (2015), Proc. Natl. Acad. Sci. USA, 112, 10050-10055.
[Liu 2016] Liu, Y.; Yan, Z.; Lu, X.; Xiao, D.; Jiang, H. Improving the catalytic activity of isopentenyl phosphate kinase through protein coevolution analysis (2016), Sci. Rep., 6, 24117.
[Lund 2019] Lund, S.; Courtney, T.; Williams, G.J. Probing the substrate promiscuity of isopentenyl phosphate kinase as a platform for hemiterpene analogue production (2019), ChemBioChem, 20, 2217-2221 .
[McClory 2017] McClory, J.; Timson, D.J.; Singh, W.; Zhang, J.; Huang, M. Reaction mechanism of isopentenyl phosphate kinase A QM/MM study (2017), J. Phys. Chem. B, 121, 11062-11071 .